One subsystem of Fuentealb2016 - Genome-scale metabolic reconstruction (iPF215) of Piscirickettsia salmonis LF-89 (BioModels MODEL1610250000), a genome-scale metabolic model of Piscirickettsia salmonis: 1 reaction.

1. L-glutamate 5-semialdehyde dehydratase (spontaneous)
   L-Glutamate5-semialdehyde => H+ (cpd00067_c0_c) + H2O (cpd00001_c0_c) + 1-Pyrroline-5-carboxylate  (cytoplasm)

Subsystem: degradacion pro